Pcdha2
Organism: Mus musculus

Ligands in cell-cell communication lists:
1. Pcdha2: listed by CellChatDB v2; PCDH signalling; cell-cell contact; PMID 35253643, 32694982
2. Pcdhgb1: listed by NicheNet v1; predicted